Candidate Homo sapiens genes, from OCR of the figure and alias matching: MTA1, IGF2BP2, FTO, STRAP
Candidate Mus musculus genes, from OCR of the figure and alias matching: Mta1, Igf2bp2, Fto, Strap

Caption: In CRC cells, hypoxia induces FTO degradation through the ubiquitination-proteasomal pathway. Downregulation of FTO increases MTA1 mRNA m6A methylation, which is recognized by the m6A “reader” IGF2BP2, maintaining / RNA stability and protein expression, thus leading to acceleration of cancer metastasis and progression.
Paper: FTO downregulation mediated by hypoxia facilitates colorectal cancer metastasis. Dan-Yun Ruan, et al. Oncogene. 2021;40(33):5168-5181. PMC8376648, F8
Pathway figure: Proposed working model
